CITED2
Organism: Homo sapiens
Identifier: Q99967
Protein name: Cbp/p300-interacting transactivator 2

Regulation collected from pathway and interaction resources:
1. ARNT+HIF1A complex acts on CITED2 [SPIKE; PMID 9887100]
2. FOXO3 (Forkhead box protein O3) activates CITED2 [ACSN, KEGG; PMID 18158893]
3. HIF1A (Hypoxia-inducible factor 1-alpha) activates CITED2 [HPRD, Wang; PMID 12778114]
4. MAPK1 (Mitogen-activated protein kinase 1) activates CITED2 [PhosphoSite, REACH, SIGNOR, Sparser; PMID 23082118]
5. Signalling regulators without a cited paper, each activates CITED2: ARNT, ELK1, EPAS1 [Wang]
6. EPAS1 (Endothelial PAS domain-containing protein 1) induces transcription of CITED2 [ExTRI, PAZAR, ReMap, DoRothEA confidence B; PMID 17804822, 19035510, 20061373]
7. HIF1A (Hypoxia-inducible factor 1-alpha) induces transcription of CITED2 [ExTRI, JASPAR, PAZAR, TFe, DoRothEA confidence A; PMID 17022961, 17499866, 18158893]
8. AR (Androgen receptor) induces transcription of CITED2 [DoRothEA-A, DoRothEA-reviews, HTRIdb, RegNetwork, TRED, DoRothEA confidence A; PMID 17721441, 20610535]
9. FOXO3 (Forkhead box protein O3) induces transcription of CITED2 [ARACNe-GTEx, ExTRI, SIGNOR, TFactS, DoRothEA confidence A; PMID 17353275, 18158893]
10. NR5A1 (Steroidogenic factor 1) induces transcription of CITED2 [ExTRI, TRRUST, DoRothEA confidence D; PMID 18984668, 19457926]
11. ARNT (Aryl hydrocarbon receptor nuclear translocator) regulates transcription of CITED2 [PAZAR; PMID 9887100]
12. ELK1 (ETS domain-containing protein Elk-1) induces transcription of CITED2 [DoRothEA-reviews, TRRUST, DoRothEA confidence A; PMID 16740701]
13. FOXA2 (Hepatocyte nuclear factor 3-beta) induces transcription of CITED2 [ENCODE-proximal, Pavlidis2021; PMID 26093302]
14. FOXP3 (Forkhead box protein P3) regulates transcription of CITED2 [HTRIdb; PMID 20554955]
15. HDAC9 (Histone deacetylase 9) represses transcription of CITED2 [TRRUST; PMID 18054336]
16. PPARG (Peroxisome proliferator-activated receptor gamma) induces transcription of CITED2 [ExTRI, NTNU.Curated; PMID 23212831]
17. VEZF1 (Vascular endothelial zinc finger 1) represses transcription of CITED2 [SIGNOR; PMID 29794136]
18. hsa-miR-1248 targets the mRNA of CITED2 [miRTarBase; PMID 32294623]
19. hsa-miR-153-3p targets the mRNA of CITED2 [miRTarBase; PMID 32849774]
20. Phosphorylation at Ser85 by MAPK1 [PhosphoSite, REACH, SIGNOR, Sparser; PMID 23082118]
21. Phosphorylation at Thr166 by MAPK1 [PhosphoSite, REACH, SIGNOR, Sparser; PMID 23082118]
22. Phosphorylation at Thr175 by MAPK1 [PhosphoSite, REACH, SIGNOR, Sparser; PMID 23082118]
23. Binding partners, no direction known: BNIP3L [KEGG]; EP300 [HINT, HPRD, Lit-BM-17, SPIKE; PMID 10593900, 11744733, 12586840, 12778114, 15154850, 22075993, 25956243, 9887100, 26496610, 17145710]; HNF4A [Lit-BM-17, SPIKE; PMID 17932483]; LHX3 [HPRD, SPIKE; PMID 10593900]; TFAP2A [HINT, HPRD, Lit-BM-17, SPIKE; PMID 11744733, 12586840, 17145710]; TFAP2B [HINT, Lit-BM-17, SPIKE; PMID 11744733, 12586840, 17145710]; TFAP2C [HINT, HPRD, Lit-BM-17, SPIKE; PMID 11744733, 12586840, 17145710]

Intercellular roles and location: intracellular